BBC3
Type: protein
Organism: Homo sapiens
Identifier: Q9BXH1
Protein name: Bcl-2-binding component 3, isoforms 1/2

Curated causal relations that act on it:
ER stress (stimulus) up-regulates BBC3 (indirect).
  Evidence (PMID 22492984; Homo sapiens): Exposure to stress results in the induction of bh3-only proteins, which neutralise the pro-survival proteins

NR4A3 (Nuclear receptor subfamily 4 group A member 3) increases the expression of BBC3 by transcriptional regulation.
  Evidence (PMID 30455429; Homo sapiens): Over-expression of NR4A3 attenuated proliferation of cancer cells and promoted apoptosis by augmenting the expression of pro-apoptotic genes, PUMA and Bax.

TP53 (Cellular tumor antigen p53) increases the expression of BBC3 by transcriptional regulation (indirect).
  Evidence (PMID 16151013; Homo sapiens, HCT-116 cell): Nuclear p53 caused expression of puma, which then displaced p53 from bcl-xl, allowing p53 to induce mitochondrial permeabilization.

ERBB2 (Receptor tyrosine-protein kinase erbB-2) destabilizes BBC3 by phosphorylation at Tyr152 (ADDLNAQyERRRQEE), Tyr172 (PSPWRVLyNLIMGLL), Tyr58 (PTLLPAAyLCAPTAP).
  Evidence (PMID 24236056; Homo sapiens, MCF-7 cell): HER2 phosphorylates and destabilizes pro-apoptotic PUMA. Using an intracellular assay, we found PUMA to be phosphorylated in breast cancer cells with activated HER2. Via cell-free HER2 kinase assay, we observed that PUMA was directly phosphorylated by HER2. Activation of HER2 decreased PUMA protein half-life.

KDM4B (Lysine-specific demethylase 4B) represses the expression of BBC3 by transcriptional regulation (indirect).
  Evidence (PMID 28073943; Homo sapiens, HCT-116 cell): JMJD2B induction attenuates the transcription of key p53 transcriptional targets including p21, PIG3 and PUMA, and this modulation is dependent on the catalytic capacity of JMJD2B.